beta-carotene 9-cis-all-trans isomerase
KEGG reaction R10282

[Equation]
beta-Carotene <=> 9-cis-beta-Carotene

[Compounds]
- beta-Carotene (C02094, C40H56)
- 9-cis-beta-Carotene (C20484, C40H56)

[Substrate-product pairs]
- beta-Carotene / 9-cis-beta-Carotene (RC01640)

[Pathways]
- Carotenoid biosynthesis (map00906)
- Biosynthesis of secondary metabolites (map01110)

[Enzymes]
- beta-carotene isomerase (EC 5.2.1.14)

[Orthologs]
- beta-carotene isomerase (DWARF27, K17911): Arabidopsis D27

[Cross-references]
- RHEA: 34458
